Predicted human protein complexes, hu.MAP 2.0, confidence level 4 of 5 (1 is the highest)

Complex 05161: COL4A5, COL8A2, COL2A1
Complex 05162: ZBTB4, EEIG2, PRDM5
Complex 05165: GLUD2, ALDOB, GLUD1
Complex 05166: CCNB1, EPN1
Complex 05167: CTSO, SYT4, GRN
Complex 05168: CTNNA3, CDH1
Complex 05171: ITGB5, EDIL3
Complex 05174: PCDHB16, PCDHB10, PCDHB12, PCDHB6, PCDHB7
Complex 05175: DOCK5, ELMO2, ELMO1, DOCK3, DOCK4, DOCK1, ELMO3
Complex 05176: SEC24D, SEC24B, SEC23B, SEC23A, SEC24A, SEC24C, GLDC, NAAA, IVD
Complex 05182: IQSEC2, APBA1, USP20, APBA2
Complex 05185: CSNK1A1L, FAM170A, ZNF358
Complex 05186: STX16, VPS45, EHD3, EHD4, RBSN
Complex 05189: MAPKAPK5, ZNF468, FBXL5, MAPK6, ZNF28
Complex 05190: MRPL33, MTFR1L, MTERF2, MRPL12, CENPJ
Complex 05191: TRAF3IP2, TRIM33, TRIM24, HIPK2, QPRT
Complex 05195: NDUFA10, NDUFB4, ACAD10
Complex 05201: GPD1L, GPD1
Complex 05202: TBC1D19, LRRC49, CSTPP1, TPGS1, TTLL1, SANBR, NICN1, TPGS2
Complex 05203: ZSCAN32, ZSCAN22, ZKSCAN2, ZSCAN30, ZNF394
Complex 05207: IL13RA2, TSHZ3, UCP2
Complex 05209: POLD1, POLD2, POLD3, REV3L, POLD4
Complex 05213: HSP90AB1, HSP90AA1, ABCF1
Complex 05216: HNRNPM, FAM98B, RTRAF, MAT2B, RTCB, EFL1
Complex 05222: RAB3IL1, TMEM102, SUGP2
Complex 05223: HEATR6, USF2, USF1, EIF1
Complex 05230: UNC45A, SKIC2, SKIC3
Complex 05233: NT5DC1, TALDO1, HDDC3, GLA
Complex 05235: FBXL17, ZBTB42, PRMT9
Complex 05239: DNAJB1, DNAJB5, DNAJB4, SYNM
Complex 05251: RETREG3, MT-CO1, PLSCR1, CERS6, CD63
Complex 05256: MAP1LC3A, HAX1, ICA1, CLPB, PAG1
Complex 05265: METAP1D, LRRC56
Complex 05266: DNAJC21, MRPS11, DCAF5, WDTC1, NOA1
Complex 05269: PHF23, NPAT, HCCS
Complex 05271: TOR1AIP1, CHCHD4, AIFM1, PPIA, HEXB
Complex 05273: NDUFA13, NDUFAF4, NDUFA3, NDUFA8, NDUFA1, ERCC8
Complex 05277: RHOT1, RHOT2, UBC
Complex 05279: RBM47, RBM46, A1CF
Complex 05282: FAM13C, AHCYL2, AHCYL1, PITX2, JOSD2, ZIC2